Equation: IMP + L-aspartate + GTP = N(6)-(1,2-dicarboxyethyl)-AMP + GDP + phosphate + 2 H(+)
Participants:
- IMP [IMP(2−)]: CHEBI:58053; formula C10H11N4O8P, charge -2; SMILES O=c1[nH]cnc2c1ncn2[C@@H]1O[C@H](COP(=O)([O-])[O-])[C@@H](O)[C@H]1O
- L-aspartate [L-aspartate(1−)]: CHEBI:29991; formula C4H6NO4, charge -1; SMILES [NH3+][C@@H](CC(=O)[O-])C(=O)[O-]
- GTP [GTP(4−)]: CHEBI:37565; formula C10H12N5O14P3, charge -4; SMILES Nc1nc2c(ncn2[C@@H]2O[C@H](COP(=O)([O-])OP(=O)([O-])OP(=O)([O-])[O-])[C@@H](O)[C@H]2O)c(=O)[nH]1
- N(6)-(1,2-dicarboxyethyl)-AMP [N6-(1,2-dicarboxylatoethyl)-AMP(4−)]: CHEBI:57567; formula C14H14N5O11P, charge -4; SMILES O=C([O-])CC(Nc1ncnc2c1ncn2[C@@H]1O[C@H](COP(=O)([O-])[O-])[C@@H](O)[C@H]1O)C(=O)[O-]
- GDP [GDP(3−)]: CHEBI:58189; formula C10H12N5O11P2, charge -3; SMILES Nc1nc2c(ncn2[C@@H]2O[C@H](COP(=O)([O-])OP(=O)([O-])[O-])[C@@H](O)[C@H]2O)c(=O)[nH]1
- phosphate [hydrogenphosphate]: CHEBI:43474; formula HO4P, charge -2; SMILES O=P([O-])([O-])O
- 2 x H(+) [hydron]: CHEBI:15378; formula H, charge 1; SMILES [H+]
Reaction SMILES (left to right): O=C1NC=NC2=C1N=CN2[C@@H]1O[C@H](COP(=O)([O-])[O-])[C@@H](O)[C@H]1O.[NH3+][C@@H](CC(=O)[O-])C(=O)[O-].NC1=NC2=C(N=CN2[C@@H]2O[C@H](COP(=O)([O-])OP(=O)([O-])OP(=O)([O-])[O-])[C@@H](O)[C@H]2O)C(=O)N1>>O=C([O-])CC(NC1=NC=NC2=C1N=CN2[C@@H]1O[C@H](COP(=O)([O-])[O-])[C@@H](O)[C@H]1O)C(=O)[O-].NC1=NC2=C(N=CN2[C@@H]2O[C@H](COP(=O)([O-])OP(=O)([O-])[O-])[C@@H](O)[C@H]2O)C(=O)N1.O=P([O-])([O-])O.[H+].[H+]
Status: approved, chemically balanced.

Enzymes curated in Swiss-Prot (828 proteins, 804 organisms):
- Homo sapiens (Human): ADSS2 (P30520; by sequence model); ADSS1 (Q8N142; experimental; PMID:26506222)
- Mus musculus (Mouse): Adss1 (P28650; by sequence model); Adss2 (P46664; experimental; PMID:12482871)
- Acaryochloris marina (strain MBIC 11017): purA (B0CBU2; by sequence model)
- Acetivibrio thermocellus (strain ATCC 27405 / DSM 1237 / JCM 9322 / NBRC 103400 / NCIMB 10682 / NRRL B-4536 / VPI 7372) (Clostridium thermocellum): purA (A3DK09; by sequence model)
- Acidiphilium cryptum (strain JF-5): purA (A5G293; by sequence model)
- Acidithiobacillus ferrooxidans (Thiobacillus ferrooxidans): purA (P52151; by sequence model)
- Acidothermus cellulolyticus (strain ATCC 43068 / DSM 8971 / 11B): purA (A0LWT8; by sequence model)
- Acidovorax ebreus (strain TPSY) (Diaphorobacter sp. (strain TPSY)): purA (B9MFY7; by sequence model)
- Acidovorax sp. (strain JS42): purA (A1W588; by sequence model)
- Acinetobacter baylyi (strain ATCC 33305 / BD413 / ADP1): purA (Q6FCS7; by sequence model)
- Actinobacillus pleuropneumoniae serotype 3 (strain JL03): purA (B0BQ12; by sequence model)
- Actinobacillus pleuropneumoniae serotype 5b (strain L20): purA (A3N181; by sequence model)
- Actinobacillus pleuropneumoniae serotype 7 (strain AP76): purA (B3H1V8; by sequence model)
- Actinobacillus succinogenes (strain ATCC 55618 / DSM 22257 / CCUG 43843 / 130Z): purA (A6VQD4; by sequence model)
- Aedes aegypti (Yellowfever mosquito) (Culex aegypti): AAEL003161 (Q17G75; by sequence model)
- Aggregatibacter actinomycetemcomitans (Actinobacillus actinomycetemcomitans) (Haemophilus actinomycetemcomitans): purA (P96771; by sequence model)
- Agrobacterium fabrum (strain C58 / ATCC 33970) (Agrobacterium tumefaciens (strain C58)): purA (Q8UCN6; by sequence model)
- Ajellomyces capsulatus (strain G186AR / H82 / ATCC MYA-2454 / RMSCC 2432) (Darling's disease fungus) (Histoplasma capsulatum): HCBG_03848 (C0NL18; by sequence model)
- Ajellomyces capsulatus (strain H143) (Darling's disease fungus) (Histoplasma capsulatum): HCDG_03993 (C6HBB1; by sequence model)
- Ajellomyces dermatitidis (strain ER-3 / ATCC MYA-2586) (Blastomyces dermatitidis): BDCG_00972 (C5GA45; by sequence model)
- Albidiferax ferrireducens (strain ATCC BAA-621 / DSM 15236 / T118) (Rhodoferax ferrireducens): purA (Q21W39; by sequence model)
- Alcanivorax borkumensis (strain ATCC 700651 / DSM 11573 / NCIMB 13689 / SK2): purA (Q0VMF3; by sequence model)
- Aliarcobacter butzleri (strain RM4018) (Arcobacter butzleri): purA (A8ER43; by sequence model)
- Aliivibrio fischeri (strain ATCC 700601 / ES114) (Vibrio fischeri): purA (Q5E2D3; by sequence model)
- Alkalilimnicola ehrlichii (strain ATCC BAA-1101 / DSM 17681 / MLHE-1): purA (Q0AB55; by sequence model)
- Alkaliphilus metalliredigens (strain QYMF): purA (A6TXB3; by sequence model)
- Alteromonas mediterranea (strain DSM 17117 / CIP 110805 / LMG 28347 / Deep ecotype): purA (B4S195; by sequence model)
- Anaeromyxobacter dehalogenans (strain 2CP-C): purA (Q2IQF7; by sequence model)
- Anaeromyxobacter dehalogenans (strain ATCC BAA-258 / DSM 21875 / 2CP-1): purA (B8JDH9; by sequence model)
- Anaeromyxobacter sp. (strain Fw109-5): purA (A7HDA9; by sequence model)
- Anaeromyxobacter sp. (strain K): purA (B4UGW9; by sequence model)
- Anaplasma marginale (strain St. Maries): purA (Q5PAA8; by sequence model)
- Aquifex aeolicus (strain VF5): purA (O67321; by sequence model)
- Arabidopsis thaliana (Mouse-ear cress): PURA (Q96529; by sequence model)
- Archaeoglobus fulgidus (strain ATCC 49558 / DSM 4304 / JCM 9628 / NBRC 100126 / VC-16): purA (O29417; by sequence model)
- Aromatoleum aromaticum (strain DSM 19018 / LMG 30748 / EbN1) (Azoarcus sp. (strain EbN1)): purA (Q5P7C4; by sequence model)
- Arthrobacter sp. (strain FB24): purA (A0JSA1; by sequence model)
- Arthroderma otae (strain ATCC MYA-4605 / CBS 113480) (Microsporum canis): MCYG_00394 (C5FC83; by sequence model)
- Aspergillus clavatus (strain ATCC 1007 / CBS 513.65 / DSM 816 / NCTC 3887 / NRRL 1 / QM 1276 / 107): ACLA_019890 (A1CNR3; by sequence model)
- Aspergillus fischeri (strain ATCC 1020 / DSM 3700 / CBS 544.65 / FGSC A1164 / JCM 1740 / NRRL 181 / WB 181) (Neosartorya fischeri): NFIA_009950 (A1D1M2; by sequence model)
- Aspergillus flavus (strain ATCC 200026 / FGSC A1120 / IAM 13836 / NRRL 3357 / JCM 12722 / SRRC 167): AFLA_083920 (B8MZA3; by sequence model)
- Aspergillus fumigatus (strain ATCC MYA-4609 / CBS 101355 / FGSC A1100 / Af293) (Neosartorya fumigata): AFUA_1G15450 (Q4WRQ7; by sequence model)
- Aspergillus fumigatus (strain CBS 144.89 / FGSC A1163 / CEA10) (Neosartorya fumigata): AFUB_015000 (B0XNF8; by sequence model)
- Aspergillus nidulans (strain FGSC A4 / ATCC 38163 / CBS 112.46 / NRRL 194 / M139) (Emericella nidulans): adB (Q5BEY7; by sequence model)
- Aspergillus niger (strain ATCC MYA-4892 / CBS 513.88 / FGSC A1513): An01g13920 (A2QB52; by sequence model)
- Aspergillus oryzae (strain ATCC 42149 / RIB 40) (Yellow koji mold): AO090005001150 (Q2UQQ2; by sequence model)
- Aspergillus terreus (strain NIH 2624 / FGSC A1156): ATEG_05239 (Q0CM45; by sequence model)
- Azoarcus olearius: purA (A1K400; by sequence model)
- Azobacteroides pseudotrichonymphae genomovar. CFP2: purA (B6YR45; by sequence model)
- Azorhizobium caulinodans (strain ATCC 43989 / DSM 5975 / JCM 20966 / LMG 6465 / NBRC 14845 / NCIMB 13405 / ORS 571): purA (A8I1V7; by sequence model)
- Azotobacter vinelandii (strain DJ / ATCC BAA-1303): purA (C1DLQ8; by sequence model)
- Babesia bovis: BBOV_II004950 (A7AU38; by sequence model)
- Bacillus anthracis: purA (Q81JI9; by sequence model)
- Bacillus cereus (strain ATCC 10987 / NRS 248): purA (Q72WW1; by sequence model)
- Bacillus cereus (strain ATCC 14579 / DSM 31 / CCUG 7414 / JCM 2152 / NBRC 15305 / NCIMB 9373 / NCTC 2599 / NRRL B-3711): purA (Q814H1; by sequence model)
- Bacillus cereus (strain ZK / E33L): purA (Q630D5; by sequence model)
- Bacillus cytotoxicus (strain DSM 22905 / CIP 110041 / 391-98 / NVH 391-98): purA (A7GVN0; by sequence model)
- Bacillus licheniformis (strain ATCC 14580 / DSM 13 / JCM 2505 / CCUG 7422 / NBRC 12200 / NCIMB 9375 / NCTC 10341 / NRRL NRS-1264 / Gibson 46): purA (Q65CR5; by sequence model)
- Bacillus pumilus (strain SAFR-032): purA (A8FJC0; by sequence model)
- Bacillus subtilis (strain 168): purA (P29726; by sequence model)
- Bacillus thuringiensis (strain Al Hakam): purA (A0RLP6; by sequence model)
- Bacillus thuringiensis subsp. konkukian (strain 97-27): purA (Q6HAG9; by sequence model)
- Bacillus velezensis (strain DSM 23117 / BGSC 10A6 / LMG 26770 / FZB42) (Bacillus amyloliquefaciens subsp. plantarum): purA (A7ZAP4; by sequence model)
- Bacteroides fragilis (strain ATCC 25285 / DSM 2151 / CCUG 4856 / JCM 11019 / LMG 10263 / NCTC 9343 / Onslow / VPI 2553 / EN-2): purA (Q5LAD5; by sequence model)
- Bacteroides fragilis (strain YCH46): purA (Q64QR7; by sequence model)
- Bacteroides thetaiotaomicron (strain ATCC 29148 / DSM 2079 / JCM 5827 / CCUG 10774 / NCTC 10582 / VPI-5482 / E50): purA (Q8A6N4; by sequence model)
- Bartonella bacilliformis (strain ATCC 35685 / KC583 / Herrer 020/F12,63): purA (A1URK5; by sequence model)
- Bartonella henselae (strain ATCC 49882 / DSM 28221 / CCUG 30454 / Houston 1) (Rochalimaea henselae): purA (Q6G4G5; by sequence model)
- Bartonella quintana (strain Toulouse) (Rochalimaea quintana): purA (Q6G1A4; by sequence model)
- Bartonella tribocorum (strain DSM 28219 / CCUG 45778 / CIP 105476 / IBS 506): purA (A9IQ57; by sequence model)
- Baumannia cicadellinicola subsp. Homalodisca coagulata: purA (Q1LSQ9; by sequence model)
- Bdellovibrio bacteriovorus (strain ATCC 15356 / DSM 50701 / NCIMB 9529 / HD100): purA (Q6MN06; by sequence model)
- Beijerinckia indica subsp. indica (strain ATCC 9039 / DSM 1715 / NCIMB 8712): purA (B2ICM9; by sequence model)
- Beutenbergia cavernae (strain ATCC BAA-8 / DSM 12333 / CCUG 43141 / JCM 11478 / NBRC 16432 / NCIMB 13614 / HKI 0122): purA (C5C333; by sequence model)
- Bifidobacterium adolescentis (strain ATCC 15703 / DSM 20083 / NCTC 11814 / E194a): purA (A0ZZG5; by sequence model)
- Bifidobacterium animalis subsp. lactis (strain AD011): purA (B8DVC2; by sequence model)
- Bifidobacterium longum (strain DJO10A): purA (B3DNT3; by sequence model)
- Bifidobacterium longum (strain NCC 2705): purA (Q8G6T9; by sequence model)
- Bifidobacterium longum subsp. infantis (strain ATCC 15697 / DSM 20088 / JCM 1222 / NCTC 11817 / S12): purA (B7GT29; by sequence model)
- Blastomyces gilchristii (strain SLH14081) (Blastomyces dermatitidis): BDBG_03049 (C5JKJ6; by sequence model)
- Blochmanniella floridana: purA (Q7VQP1; by sequence model)
- Blochmanniella pennsylvanica (strain BPEN): purA (Q494F3; by sequence model)
- Bordetella avium (strain 197N): purA (Q2KYA7; by sequence model)
- Bordetella bronchiseptica (strain ATCC BAA-588 / NCTC 13252 / RB50) (Alcaligenes bronchisepticus): purA (Q7WHP1; by sequence model)
- Bordetella parapertussis (strain 12822 / ATCC BAA-587 / NCTC 13253): purA (Q7W6Q7; by sequence model)
- Bordetella pertussis (strain Tohama I / ATCC BAA-589 / NCTC 13251): purA (Q7VWM1; by sequence model)
- Bordetella petrii (strain ATCC BAA-461 / DSM 12804 / CCUG 43448 / CIP 107267 / Se-1111R): purA (A9IK82; by sequence model)
- Borrelia duttonii (strain Ly): purA (B5RLY1; by sequence model)
- Borrelia recurrentis (strain A1): purA (B5RRM9; by sequence model)
- Borrelia turicatae (strain 91E135): purA (A1QZK9; by sequence model)
- Bos taurus (Bovine): ADSS1 (A5PJR4; by sequence model); ADSS2 (A7MBG0; by sequence model)
- Brachyspira hyodysenteriae (strain ATCC 49526 / WA1): purA (C0R2E2; by sequence model)
- Bradyrhizobium diazoefficiens (strain JCM 10833 / BCRC 13528 / IAM 13628 / NBRC 14792 / USDA 110): purA (Q89EM1; by sequence model)
- Bradyrhizobium sp. (strain BTAi1 / ATCC BAA-1182): purA (A5ED09; by sequence model)
- Bradyrhizobium sp. (strain ORS 278): purA (A4Z0B8; by sequence model)
- Brevibacillus brevis (strain 47 / JCM 6285 / NBRC 100599): purA (C0ZA40; by sequence model)
- Brucella abortus (strain 2308): purA (Q2YQI5; by sequence model)
- Brucella abortus biovar 1 (strain 9-941): purA (P0C115; by sequence model)
- Brucella anthropi (strain ATCC 49188 / DSM 6882 / CCUG 24695 / JCM 21032 / LMG 3331 / NBRC 15819 / NCTC 12168 / Alc 37) (Ochrobactrum anthropi): purA (A6WY94; by sequence model)
- Brucella canis (strain ATCC 23365 / NCTC 10854 / RM-666): purA (A9M7I3; by sequence model)
- Brucella melitensis biotype 1 (strain ATCC 23456 / CCUG 17765 / NCTC 10094 / 16M): purA (P65878; by sequence model)
- Brucella melitensis biotype 2 (strain ATCC 23457): purA (C0REU7; by sequence model)
- Brucella ovis (strain ATCC 25840 / 63/290 / NCTC 10512): purA (A5VS40; by sequence model)
- Brucella suis (strain ATCC 23445 / NCTC 10510): purA (A9WWG0; by sequence model)
- Brucella suis biovar 1 (strain 1330): purA (P65879; by sequence model)
- Brugia malayi (Filarial nematode worm): Bm1_50695 (A8QE42; by sequence model)
- Buchnera aphidicola subsp. Acyrthosiphon pisum (strain 5A): purA (B8D8D0; by sequence model)
- Buchnera aphidicola subsp. Acyrthosiphon pisum (strain APS) (Acyrthosiphon pisum symbiotic bacterium): purA (P57629; by sequence model)
- Buchnera aphidicola subsp. Acyrthosiphon pisum (strain Tuc7): purA (B8D887; by sequence model)
- Buchnera aphidicola subsp. Baizongia pistaciae (strain Bp): purA (P59428; by sequence model)
- Buchnera aphidicola subsp. Schizaphis graminum (strain Sg): purA (Q8K916; by sequence model)
- Burkholderia lata (strain ATCC 17760 / DSM 23089 / LMG 22485 / NCIMB 9086 / R18194 / 383): purA1 (Q39FS0; by sequence model); purA2 (Q39PN9; by sequence model)
- Burkholderia mallei (strain ATCC 23344): purA (Q62JX6; by sequence model)
- Burkholderia mallei (strain NCTC 10229): purA (A2S2B3; by sequence model)
- Burkholderia mallei (strain NCTC 10247): purA (A3MK63; by sequence model)
- Burkholderia mallei (strain SAVP1): purA (A1V4I9; by sequence model)
- Burkholderia pseudomallei (strain 1106a): purA (A3NVV9; by sequence model)
- Burkholderia pseudomallei (strain 1710b): purA (Q3JRR4; by sequence model)
- Burkholderia pseudomallei (strain 668): purA (A3NA42; by sequence model)
- Burkholderia pseudomallei (strain K96243): purA (Q63US2; by sequence model)
- Burkholderia thailandensis (strain ATCC 700388 / DSM 13276 / CCUG 48851 / CIP 106301 / E264): purA (Q2SWD3; by sequence model)
- Caenorhabditis briggsae: adss-1 (A8X7H5; by sequence model)
- Caenorhabditis elegans: adss-1 (P91134; by sequence model)
- Caldanaerobacter subterraneus subsp. tengcongensis (strain DSM 15242 / JCM 11007 / NBRC 100824 / MB4) (Thermoanaerobacter tengcongensis): purA (Q8R6T8; by sequence model)
- Caldicellulosiruptor bescii (strain ATCC BAA-1888 / DSM 6725 / KCTC 15123 / Z-1320) (Anaerocellum thermophilum): purA (B9MLK0; by sequence model)
- Caldicellulosiruptor saccharolyticus (strain ATCC 43494 / DSM 8903 / Tp8T 6331): purA (A4XML6; by sequence model)
- Campylobacter concisus (strain 13826): purA (A7ZFJ4; by sequence model)
- Campylobacter curvus (strain 525.92): purA (A7H0A8; by sequence model)
- Campylobacter fetus subsp. fetus (strain 82-40): purA (A0RMY9; by sequence model)
- Campylobacter hominis (strain ATCC BAA-381 / DSM 21671 / CCUG 45161 / LMG 19568 / NCTC 13146 / CH001A): purA (A7I328; by sequence model)
- Campylobacter jejuni (strain RM1221): purA (Q5HST3; by sequence model)
- Campylobacter jejuni subsp. doylei (strain ATCC BAA-1458 / RM4099 / 269.97): purA (A7H5L7; by sequence model)
- Campylobacter jejuni subsp. jejuni serotype O:2 (strain ATCC 700819 / NCTC 11168): purA (Q9PMG4; by sequence model)
- Campylobacter jejuni subsp. jejuni serotype O:23/36 (strain 81-176): purA (A1W1A5; by sequence model)
- Campylobacter jejuni subsp. jejuni serotype O:6 (strain 81116 / NCTC 11828): purA (A8FNG4; by sequence model)
- Campylobacter lari (strain RM2100 / D67 / ATCC BAA-1060): purA (B9KF91; by sequence model)
- Candida albicans (strain SC5314 / ATCC MYA-2876) (Yeast): ADE12 (P0CH96; by sequence model)
- Candida albicans (strain WO-1) (Yeast): ADE12 (P0CH97; by sequence model)
- Candida dubliniensis (strain CD36 / ATCC MYA-646 / CBS 7987 / NCPF 3949 / NRRL Y-17841) (Yeast): CD36_09080 (B9W8Y2; by sequence model)
- Candida glabrata (strain ATCC 2001 / BCRC 20586 / JCM 3761 / NBRC 0622 / NRRL Y-65 / CBS 138) (Yeast) (Nakaseomyces glabratus): CAGL0K05027g (Q6FMU9; by sequence model)
- Candida tropicalis (strain ATCC MYA-3404 / T1) (Yeast): CTRG_03394 (C5MBF2; by sequence model)
- Capsicum frutescens (Cayenne pepper) (Tabasco pepper): PURA1 (A9XLE1; by sequence model); PURA2 (A9XLE2; by sequence model)
- Carboxydothermus hydrogenoformans (strain ATCC BAA-161 / DSM 6008 / Z-2901): purA (Q3A8S5; by sequence model)
- Caulobacter sp. (strain K31): purA (B0T890; by sequence model)
- Caulobacter vibrioides (strain ATCC 19089 / CIP 103742 / CB 15) (Caulobacter crescentus): purA (Q9A3U9; by sequence model)
- Caulobacter vibrioides (strain NA1000 / CB15N) (Caulobacter crescentus): purA (B8H3C9; by sequence model)
- Cereibacter sphaeroides (strain ATCC 17023 / DSM 158 / JCM 6121 / CCUG 31486 / LMG 2827 / NBRC 12203 / NCIMB 8253 / ATH 2.4.1.) (Rhodobacter sphaeroides): purA (Q3J0Z3; by sequence model)
- Cereibacter sphaeroides (strain ATCC 17025 / ATH 2.4.3) (Rhodobacter sphaeroides): purA (A4WQW4; by sequence model)
- Cereibacter sphaeroides (strain ATCC 17029 / ATH 2.4.9) (Rhodobacter sphaeroides): purA (A3PL98; by sequence model)
- Cereibacter sphaeroides (strain KD131 / KCTC 12085) (Rhodobacter sphaeroides): purA (B9KKA7; by sequence model)
- Chaetomium globosum (strain ATCC 6205 / CBS 148.51 / DSM 1962 / NBRC 6347 / NRRL 1970) (Soil fungus): CHGG_03156 (Q2H9E8; by sequence model)
- Chelativorans sp. (strain BNC1): purA (Q11DJ4; by sequence model)
- Chlamydomonas reinhardtii (Chlamydomonas smithii): PURA (A8IW34; by sequence model)
- Chlorobaculum parvum (strain DSM 263 / NCIMB 8327) (Chlorobium vibrioforme subsp. thiosulfatophilum): purA (B3QQZ0; by sequence model)
- Chlorobaculum tepidum (strain ATCC 49652 / DSM 12025 / NBRC 103806 / TLS) (Chlorobium tepidum): purA (Q8KAK6; by sequence model)
- Chlorobium chlorochromatii (strain CaD3): purA (Q3APK8; by sequence model)
- Chlorobium limicola (strain DSM 245 / NBRC 103803 / 6330): purA (B3EGV7; by sequence model)
- Chlorobium luteolum (strain DSM 273 / BCRC 81028 / 2530) (Pelodictyon luteolum): purA (Q3B6D0; by sequence model)
- Chlorobium phaeobacteroides (strain DSM 266 / SMG 266 / 2430): purA (A1BJ01; by sequence model)
- Chlorobium phaeovibrioides (strain DSM 265 / 1930) (Prosthecochloris vibrioformis (strain DSM 265)): purA (A4SCU2; by sequence model)
- Christiangramia forsetii (strain DSM 17595 / CGMCC 1.15422 / KT0803) (Gramella forsetii): purA (A0LZF7; by sequence model)
- Chromobacterium violaceum (strain ATCC 12472 / DSM 30191 / JCM 1249 / CCUG 213 / NBRC 12614 / NCIMB 9131 / NCTC 9757 / MK): purA2 (Q7NS98; by sequence model); purA1 (Q7P071; by sequence model)
- Chromohalobacter israelensis (strain ATCC BAA-138 / DSM 3043 / CIP 106854 / NCIMB 13768 / 1H11) (Chromohalobacter salexigens): purA (Q1QY21; by sequence model)
- Citrifermentans bemidjiense (strain ATCC BAA-1014 / DSM 16622 / JCM 12645 / Bem) (Geobacter bemidjiensis): purA (B5ECF3; by sequence model)
- Citrobacter koseri (strain ATCC BAA-895 / CDC 4225-83 / SGSC4696): purA (A8AMM3; by sequence model)
- Clostridioides difficile (strain 630) (Peptoclostridium difficile): purA (Q181Q7; by sequence model)
- Clostridium acetobutylicum (strain ATCC 824 / DSM 792 / JCM 1419 / IAM 19013 / LMG 5710 / NBRC 13948 / NRRL B-527 / VKM B-1787 / 2291 / W): purA (Q97D87; by sequence model)
- Clostridium beijerinckii (strain ATCC 51743 / NCIMB 8052) (Clostridium acetobutylicum): purA (A6M3K0; by sequence model)
- Clostridium botulinum (strain 657 / Type Ba4): purA (C3KWG8; by sequence model)
- Clostridium botulinum (strain ATCC 19397 / Type A): purA (A7FZF9; by sequence model)
- Clostridium botulinum (strain Alaska E43 / Type E3): purA (B2V1S6; by sequence model)
- Clostridium botulinum (strain Eklund 17B / Type B): purA (B2TRE4; by sequence model)
- Clostridium botulinum (strain Hall / ATCC 3502 / NCTC 13319 / Type A): purA (A5I7Y9; by sequence model)
- Clostridium botulinum (strain Kyoto / Type A2): purA (C1FNL8; by sequence model)
- Clostridium botulinum (strain Langeland / NCTC 10281 / Type F): purA (A7GJL2; by sequence model)
- Clostridium botulinum (strain Loch Maree / Type A3): purA (B1KU85; by sequence model)
- Clostridium botulinum (strain Okra / Type B1): purA (B1IHP2; by sequence model)
- Clostridium kluyveri (strain ATCC 8527 / DSM 555 / NBRC 12016 / NCIMB 10680 / K1): purA (A5N4D3; by sequence model)
- Clostridium novyi (strain NT): purA (A0PXA8; by sequence model)
- Clostridium perfringens (strain 13 / Type A): purA (Q8XH63; by sequence model)
- Coccidioides posadasii (strain C735) (Valley fever fungus): CPC735_008660 (C5PAD0; by sequence model)
- Colwellia psychrerythraea (strain 34H / ATCC BAA-681) (Vibrio psychroerythus): purA (Q48A17; by sequence model)
- Coprinopsis cinerea (strain Okayama-7 / 130 / ATCC MYA-4618 / FGSC 9003) (Inky cap fungus) (Hormographiella aspergillata): CC1G_10072 (A8NDT2; by sequence model)
- Corynebacterium ammoniagenes (Brevibacterium ammoniagenes): purA (Q9RHX5; by sequence model)
- Corynebacterium aurimucosum (strain ATCC 700975 / DSM 44827 / CIP 107346 / CN-1) (Corynebacterium nigricans): purA (C3PJK0; by sequence model)
- Corynebacterium diphtheriae (strain ATCC 700971 / NCTC 13129 / Biotype gravis): purA (Q6NF38; by sequence model)
- Corynebacterium efficiens (strain DSM 44549 / YS-314 / AJ 12310 / JCM 11189 / NBRC 100395): purA (Q8FMB0; by sequence model)
- Corynebacterium glutamicum (strain ATCC 13032 / DSM 20300 / JCM 1318 / BCRC 11384 / CCUG 27702 / LMG 3730 / NBRC 12168 / NCIMB 10025 / NRRL B-2784 / 534): purA (Q8NM16; by sequence model)
- Corynebacterium glutamicum (strain R): purA (A4QHG2; by sequence model)
- Corynebacterium jeikeium (strain K411): purA (Q4JXT3; by sequence model)
- Corynebacterium urealyticum (strain ATCC 43042 / DSM 7109): purA (B1VHT9; by sequence model)
- Coxiella burnetii (strain CbuG_Q212) (Coxiella burnetii (strain Q212)): purA (B6J083; by sequence model)
- Coxiella burnetii (strain CbuK_Q154) (Coxiella burnetii (strain Q154)): purA (B6J734; by sequence model)
- Coxiella burnetii (strain Dugway 5J108-111): purA (A9KCC7; by sequence model)
- Coxiella burnetii (strain RSA 331 / Henzerling II): purA (A9NCS8; by sequence model)
- Coxiella burnetii (strain RSA 493 / Nine Mile phase I): purA (Q83CV4; by sequence model)
- Crocosphaera subtropica (strain ATCC 51142 / BH68) (Cyanothece sp. (strain ATCC 51142)): purA (B1WSJ0; by sequence model)
- Cronobacter sakazakii (strain ATCC BAA-894) (Enterobacter sakazakii): purA (A7MM94; by sequence model)
- Cryptococcus deneoformans (strain B-3501A) (Cryptococcus neoformans var. neoformans serotype D): CNBC2420 (P0CQ35; by sequence model)
- Cryptococcus deneoformans (strain JEC21 / ATCC MYA-565) (Cryptococcus neoformans var. neoformans serotype D): CNC04750 (P0CQ34; by sequence model)
- Culex quinquefasciatus (Southern house mosquito) (Culex pungens): CPIJ003725 (B0W9B4; by sequence model)
- Cupriavidus metallidurans (strain ATCC 43123 / DSM 2839 / NBRC 102507 / CH34) (Ralstonia metallidurans): purA (Q1LLK1; by sequence model)
- Cupriavidus pinatubonensis (strain JMP 134 / LMG 1197) (Cupriavidus necator (strain JMP 134)): purA2 (Q46QQ8; by sequence model); purA1 (Q46ZJ3; by sequence model)
- Cutibacterium acnes (strain DSM 16379 / KPA171202) (Propionibacterium acnes): purA (Q6A6A3; by sequence model)
- Cyanothece sp. (strain PCC 7425 / ATCC 29141): purA (B8HY86; by sequence model)
- Cytophaga hutchinsonii (strain ATCC 33406 / DSM 1761 / CIP 103989 / NBRC 15051 / NCIMB 9469 / D465): purA (Q11UE6; by sequence model)
- Danio rerio (Zebrafish) (Brachydanio rerio): adss2 (Q568F6; by sequence model); adss1 (Q6NSN5; by sequence model)
- Debaryomyces hansenii (strain ATCC 36239 / CBS 767 / BCRC 21394 / JCM 1990 / NBRC 0083 / IGC 2968) (Yeast) (Torulaspora hansenii): DEHA2C10846g (Q6BUG5; by sequence model)
- Dechloromonas aromatica (strain RCB): purA (Q47BS7; by sequence model)
- Dehalococcoides mccartyi (strain ATCC BAA-2100 / JCM 16839 / KCTC 5957 / BAV1): purA (A5FQS4; by sequence model)
- Dehalococcoides mccartyi (strain ATCC BAA-2266 / KCTC 15142 / 195) (Dehalococcoides ethenogenes (strain 195)): purA (Q3Z7V0; by sequence model)
- Dehalococcoides mccartyi (strain CBDB1): purA (Q3ZXV0; by sequence model)
- Deinococcus deserti (strain DSM 17065 / CIP 109153 / LMG 22923 / VCD115): purA (C1CZ40; by sequence model)
- Deinococcus geothermalis (strain DSM 11300 / CIP 105573 / AG-3a): purA (Q1J1X6; by sequence model)
- Deinococcus radiodurans (strain ATCC 13939 / DSM 20539 / JCM 16871 / CCUG 27074 / LMG 4051 / NBRC 15346 / NCIMB 9279 / VKM B-1422 / R1): purA (Q9RYB5; by sequence model)
- Delftia acidovorans (strain DSM 14801 / SPH-1): purA (A9BMU3; by sequence model)
- Desulfatibacillum aliphaticivorans: purA (B8FB83; by sequence model)
- Desulfitobacterium hafniense (strain DSM 10664 / DCB-2): purA (B8G0I5; by sequence model)
- Desulfitobacterium hafniense (strain Y51): purA (Q24MC6; by sequence model)
- Desulforamulus reducens (strain ATCC BAA-1160 / DSM 100696 / MI-1) (Desulfotomaculum reducens): purA (A4J9P7; by sequence model)
- Desulforapulum autotrophicum (strain ATCC 43914 / DSM 3382 / VKM B-1955 / HRM2) (Desulfobacterium autotrophicum): purA (C0QB49; by sequence model)
- Desulforudis audaxviator (strain MP104C): purA (B1I6P8; by sequence model)
- Desulfosudis oleivorans (strain DSM 6200 / JCM 39069 / Hxd3) (Desulfococcus oleovorans): purA (A8ZTF0; by sequence model)
- Desulfotalea psychrophila (strain LSv54 / DSM 12343): purA (Q6AN65; by sequence model)
- Desulfovibrio desulfuricans (strain ATCC 27774 / DSM 6949 / MB): purA (B8J4N1; by sequence model)
- Dichelobacter nodosus (strain VCS1703A): purA (A5EVE1; by sequence model)
- Dictyostelium discoideum (Social amoeba): purA (P21900; by sequence model)
- Dinoroseobacter shibae (strain DSM 16493 / NCIMB 14021 / DFL 12): purA (A8LIN4; by sequence model)
- Drosophila ananassae (Fruit fly): GF17012 (B3M343; by sequence model)
- Drosophila erecta (Fruit fly): GG15093 (B3P321; by sequence model)
- Drosophila grimshawi (Hawaiian fruit fly) (Idiomyia grimshawi): GH15927 (B4JUE4; by sequence model)
- Drosophila melanogaster (Fruit fly): Adss (Q9Y0Y2; by sequence model)
- Drosophila mojavensis (Fruit fly): GI22153 (B4K8W7; by sequence model)
- Drosophila persimilis (Fruit fly): GL24277 (B4G518; by sequence model)
- Drosophila pseudoobscura pseudoobscura (Fruit fly): GA14431 (Q299D3; by sequence model)
- Drosophila sechellia (Fruit fly): GM23154 (B4II68; by sequence model)
- Drosophila virilis (Fruit fly): GJ24271 (B4LWK0; by sequence model)
- Drosophila willistoni (Fruit fly): GK22693 (B4NFS5; by sequence model)
- Drosophila yakuba (Fruit fly): GE25034 (B4PPT4; by sequence model)
- Ectopseudomonas mendocina (strain ymp) (Pseudomonas mendocina): purA (A4XPZ3; by sequence model)
- Edwardsiella ictaluri (strain 93-146): purA (O31047; by sequence model)
- Ehrlichia canis (strain Jake): purA (Q3YRQ6; by sequence model)
- Ehrlichia chaffeensis (strain ATCC CRL-10679 / Arkansas): purA (Q2GH05; by sequence model)
- Ehrlichia ruminantium (strain Gardel): purA (Q5FFQ3; by sequence model)
- Ehrlichia ruminantium (strain Welgevonden): purA (Q5HAW8; by sequence model)
- Ehrlichia sennetsu (strain ATCC VR-367 / Miyayama) (Neorickettsia sennetsu): purA (Q2GEH7; by sequence model)
- Endomicrobium trichonymphae: purA (B1H0H8; by sequence model)
- Enterobacter sp. (strain 638): purA (A4W5R8; by sequence model)
- Enterococcus faecalis (strain ATCC 700802 / V583): purA (Q839Y4; by sequence model)
- Eremothecium gossypii (strain ATCC 10895 / CBS 109.51 / FGSC 9923 / NRRL Y-1056) (Yeast) (Ashbya gossypii): ABL186W (Q75E56; by sequence model)
- Erwinia tasmaniensis (strain DSM 17950 / CFBP 7177 / CIP 109463 / NCPPB 4357 / Et1/99): purA (B2VCW8; by sequence model)
- Erythrobacter litoralis (strain HTCC2594): purA (Q2NCV0; by sequence model)
- Escherichia coli (strain 55989 / EAEC): purA (B7LC36; by sequence model)
- Escherichia coli (strain ATCC 8739 / DSM 1576 / NBRC 3972 / NCIMB 8545 / WDCM 00012 / Crooks): purA (B1IT29; by sequence model)
- Escherichia coli (strain K12 / DH10B): purA (B1XDS8; by sequence model)
- Escherichia coli (strain K12 / MC4100 / BW2952): purA (C4ZR54; by sequence model)
- Escherichia coli (strain K12): purA (P0A7D4; by sequence model)
- Escherichia coli (strain SE11): purA (B6I281; by sequence model)
- Escherichia coli (strain SMS-3-5 / SECEC): purA (B1LQJ7; by sequence model)
- Escherichia coli (strain UTI89 / UPEC): purA (Q1R383; by sequence model)
- Escherichia coli O127:H6 (strain E2348/69 / EPEC): purA (B7UQI6; by sequence model)
- Escherichia coli O139:H28 (strain E24377A / ETEC): purA (A7ZV47; by sequence model)
- Escherichia coli O157:H7: purA (P0A7D6; by sequence model)
- Escherichia coli O157:H7 (strain EC4115 / EHEC): purA (B5Z2I3; by sequence model)

Enzyme classification: EC 6.3.4.4, adenylosuccinate synthase
Gene Ontology function: GO:0004019 adenylosuccinate synthase activity
Cross-references: EcoCyc ADENYLOSUCCINATE-SYNTHASE-RXN; MetaCyc ADENYLOSUCCINATE-SYNTHASE-RXN; M-CSA M0065; Reactome R-HSA-111524.7; KEGG R01135
Rhea entry RHEA:15753. (part 1 of 3)
